Pathway figure: Simplified overview of iron homeostasis
Paper: The Interplay between Drivers of Erythropoiesis and Iron Homeostasis in Rare Hereditary Anemias: Tipping the Balance. Simon Grootendorst, et al. Int J Mol Sci. 2021 Feb;22(4):2204. PMC7927117, Figure 1
Possible Homo sapiens genes, matched automatically to the figure's text: TF, BMP4, BMP5, GDF2, BMP15, BMP10, BMP1, BMP2, BMP3, BMP6, BMP7, BMP8B, GDF1, GDF5, GDF3, GDF7, BMP8A, GDF6

Caption: Simplified overview of iron homeostasis. Thickness of arrows reflects amount of iron per compartment. In humans, daily absorption of iron, as well as iron loss, is minimal. Most iron is either stored, used for cellular processes or is present in the erythroid compartment. (A) Iron recycling within the erythroid compartment. Iron is incorporated in hemoglobin and recycling of iron occurs due to splenic clearance of senescent red blood cells. (B) Iron absorption, transport and storage. Enteral absorption is facilitated by divalent metal transporter 1 (DMT1). Iron is processed and secreted to the circulation via ferroportin (FPN), the carrier protein through which stored iron is also secreted from within macrophages and hepatocytes. In the circulation iron binds to transferrin (Tf) and cellular uptake occurs upon binding of Tf to transferrin receptor 1 (TfR1). Iron is primarily stored as ferritin within cells. (C) Hepcidin-ferroportin axis. Hepcidin expression is predominantly induced by the bone morphogenetic protein (BMP)/Smad signaling pathway, upon increased serum iron levels. Alternatively, the Janus kinase 2/Signal Transducer and Activator of Transcription 3 (JAK2/STAT3) pathway is activated upon inflammation through interleukin-6 (IL-6). Hepcidin blocks FPN-dependent iron export, and induces FPN degradation, resulting in a limitation of iron absorption and iron efflux from body iron storages [].
